Thioglycolate (cpd01415) in ModelSEED biochemistry

formula C2H3O2S, charge -1, mass 91.0; SMILES O=C([O-])CS; InChIKey CWERGRDVMFNCDR-UHFFFAOYSA-M

Synonyms: Mercaptoacetic acid; Mercaptoethanoic acid; Thioglycolic acid; mercaptoacetate; mercaptoacetic acid; sulfanylacetate; thioglycolic acid; thioglycollate

KEGG C02086; MetaCyc THIOGLYCOLATE; ChEBI 30066; BiGG thiog

Formed in:
- H+ + L-Carbocisteine => Thioglycolate + 3-Chloro-L-alanine (rxn02813, EC 4.5.1.5)
- H2O [inside] + ATP [inside] + Thioglycolate [outside] => ADP [inside] + Phosphate [inside] + H+ [inside] + Thioglycolate [inside] (rxn05657)
- H2O + Oxidized Photinus luciferin + Donor-H2 <=> H+ + Thioglycolate + Acceptor + 2-cyano-6-hydroxybenzothiazole (rxn42152, EC 3.12.1.M1)
Consumed in:
- Thioglycolate + 3-Chloro-L-alanine <=> H+ + Cl- + L-Carbocisteine (rxn06551, EC 4.5.1.2, 4.5.1.5)
- Thioglycolate + 3-Chloro-D-alanine <=> H+ + Cl- + (L)-2-Amino-3-(carboxymethylthio)propionic acid (rxn27096, EC 4.5.1.5)